Fructose and mannose metabolism

ModelSEED model template for mycobacteria. Each reaction is followed by the functional roles that bring it into a model.

NAD + Sorbitol <=> NADH + H+ + D-Fructose (rxn00634; conditional)
  requires: Sorbitol dehydrogenase (EC 1.1.1.14) OR L-iditol 2-dehydrogenase (EC 1.1.1.14) OR D-iditol 2-dehydrogenase (EC 1.1.1.15)
ATP + D-Fructose <=> ADP + H+ + D-fructose-1-phosphate (rxn00627; conditional)
ATP + D-fructose-1-phosphate <=> ADP + H+ + D-fructose-1,6-bisphosphate (rxn01492; conditional)
  requires: Tagatose-6-phosphate kinase (EC 2.7.1.144) AND 1-phosphofructokinase (EC 2.7.1.56)
H2O + GDP-mannose <=> 2 H+ + GMP + D-Mannose1-phosphate (rxn00639; conditional)
NADP + Sorbitol <=> NADPH + D-Glucose + H+ (rxn01310; conditional)
  requires: aldehyde reductase (EC 1.1.1.21)
L-Rhamnose <=> L-Rhamnulose (rxn01761; conditional)
  requires: L-rhamnose isomerase (EC 5.3.1.14)
ATP + L-Rhamnulose <=> ADP + H+ + L-Rhamnulose 1-phosphate (rxn02161; conditional)
  requires: Rhamnulokinase (EC 2.7.1.5)
L-Rhamnulose 1-phosphate <=> Glycerone-phosphate + L-Lactaldehyde (rxn01621; conditional)
  requires: (Predicted lactaldehyde dehydrogenase (EC 1.2.1.22) AND Predicted rhamnulose-1-phosphate aldolase (EC 4.1.2.19)) OR Rhamnulose-1-phosphate aldolase (EC 4.1.2.19)
2-Dehydro-3-deoxy-L-rhamnonate <=> Pyruvate + L-Lactaldehyde (rxn01619; conditional)
L-Fuculose1-phosphate <=> Glycerone-phosphate + L-Lactaldehyde (rxn01620; conditional)
  requires: L-fuculose phosphate aldolase (EC 4.1.2.17)
D-fructose-1-phosphate <=> Glycerone-phosphate + D-Glyceraldehyde (rxn01870; conditional)
  requires: Fructose-bisphosphate aldolase class II (EC 4.1.2.13)
ATP + D-Glyceraldehyde <=> ADP + H+ + Glyceraldehyde3-phosphate (rxn00780; conditional)
L-Rhamnose <=> L-Rhamnofuranose (rxn01762; gapfilling)
NAD + L-Rhamnofuranose <=> NADH + H+ + L-Rhamno-1,4-lactone (rxn02770; conditional)
  requires: L-rhamnose 1-dehydrogenase (EC 1.1.1.173)
H2O + L-Rhamno-1,4-lactone <=> H+ + L-Rhamnonate (rxn02675; conditional)
  requires: L-rhamnono-1,4-lactonase (EC 3.1.1.65)
L-Rhamnonate <=> H2O + 2-Dehydro-3-deoxy-L-rhamnonate (rxn02676; conditional)
H2O + ADP-mannose <=> AMP + 2 H+ + D-Mannose1-phosphate (rxn01936; conditional)
FAD + Sorbitol <=> L-Sorbose + FADH2 (rxn02092; conditional)
  requires: D-sorbitol dehydrogenase (acceptor) (EC 1.1.99.21)
L-Sorbose + Protein N-pros-phosphohistidine <=> L-Sorbose 1P + Protein histidine (rxn06578; conditional)
NADPH + H+ + L-Sorbose 1P <=> NADP + D-glucitol 6-phosphate (rxn02313; conditional)
  requires: L-sorbose 1-phosphate reductase (EC 1.1.1.-)
NAD + D-glucitol 6-phosphate <=> NADH + H+ + D-fructose-6-phosphate (rxn03886; conditional)
  requires: Sorbitol-6-phosphate 2-dehydrogenase (EC 1.1.1.140) OR sorbitol-6-phosphate 2-dehydrogenase (EC 1.1.1.140)
ATP + D-fructose-6-phosphate <=> ADP + H+ + D-Fructose 2,6-bisphosphate (rxn01971; conditional)
  requires: 6-phosphofructo-2-kinase (EC 2.7.1.105)
H2O + D-Fructose 2,6-bisphosphate <=> Phosphate + beta-D-Fructose 2-phosphate (rxn01969; conditional)
H2O + beta-D-Fructose 2-phosphate <=> Phosphate + D-Fructose (rxn00632; conditional)
D-Fructose + Protein N-pros-phosphohistidine <=> D-fructose-1-phosphate + Protein histidine (rxn06348; conditional)
ATP + D-fructose-1-phosphate => ADP + H+ + beta-D-Fructose 1,6-bisphosphate (rxn33698; gapfilling)
PPi + beta-D-Fructose 6-phosphate <=> Phosphate + H+ + beta-D-Fructose 1,6-bisphosphate (rxn15298; gapfilling)
L-Fucose <=> L-Fuculose (rxn02263; conditional)
  requires: L-fucose isomerase (EC 5.3.1.25) OR arabinose isomerase (EC 5.3.1.3)
ATP + L-Fuculose <=> ADP + H+ + L-Fuculose1-phosphate (rxn02319; conditional)
  requires: L-fuculokinase (EC 2.7.1.51)
ATP + D-Allose <=> ADP + H+ + D-Allose 6-phosphate (rxn02552; conditional)
D-Allose 6-phosphate <=> Allulose 6-phosphate (rxn08113; conditional)
Allulose 6-phosphate <=> D-fructose-6-phosphate (rxn08118; conditional)
L-Fuconate <=> H2O + 2-Dehydro-3-deoxy-L-fuconate (rxn02617; conditional)
  requires: L-fuconate dehydratase (EC 4.2.1.68)
GDP-mannose + 3-Phosphoglycerate <=> GDP + H+ + 2-(alpha-D-Mannosyl)-3-phosphoglycerate (rxn04021; conditional)
H2O + 2-(alpha-D-Mannosyl)-3-phosphoglycerate <=> Phosphate + alpha-Mannosylglycerate (rxn04037; conditional)
Sorbitol + Protein N-pros-phosphohistidine <=> D-glucitol 6-phosphate + Protein histidine (rxn06983; conditional)
NAD + D-glucitol 6-phosphate <=> NADH + H+ + beta-D-Fructose 6-phosphate (rxn15354; gapfilling)
ATP + D-Fructose => ADP + H+ + beta-D-Fructose 6-phosphate (rxn15081; gapfilling)
Allulose 6-phosphate <=> beta-D-Fructose 6-phosphate (rxn15899; gapfilling)
NAD + L-Fucose <=> NADH + H+ + L-Fucono-1,5-lactone (rxn14044; conditional)
  requires: D-threo-aldose 1-dehydrogenase (EC 1.1.1.122)
H2O + Levan <=> D-Fructose (rxn15088; gapfilling)
NAD + D-Mannitol <=> NADH + H+ + D-Fructose (rxn00629; conditional)
  requires: Multiple polyol-specific dehydrogenase (EC 1.1.1.-) OR D-arabinitol 4-dehydrogenase (EC 1.1.1.11) OR mannitol 2-dehydrogenase (EC 1.1.1.67)
NADP + D-Mannitol <=> NADPH + H+ + D-Fructose (rxn00630; conditional)
  requires: mannitol 2-dehydrogenase (NADP+) (EC 1.1.1.138)
D-Mannose <=> D-Fructose (rxn00636; conditional)
alpha-D-Mannose <=> D-Fructose (rxn15085; gapfilling)
beta-D-Mannose <=> D-Fructose (rxn15086; gapfilling)
alpha-D-Glucose <=> D-Fructose (rxn15087; gapfilling)
GDP + Mannan => GDP-mannose (rxn15089; gapfilling)
H2O + 1,4-beta-D-Mannan <=> 2 D-Mannose (rxn15182; gapfilling)
H2O + 1,4-beta-D-Mannan <=> 2 alpha-D-Mannose (rxn15183; gapfilling)
H2O + 1,4-beta-D-Mannan <=> 2 beta-D-Mannose (rxn15184; gapfilling)
beta-L-Rhamnose <=> L-Rhamnulose (rxn15337; gapfilling)
alpha-L-Rhamnose <=> L-Rhamnulose (rxn15338; gapfilling)
beta-L-Rhamnose <=> L-Rhamnofuranose (rxn15339; gapfilling)
alpha-L-Rhamnose <=> L-Rhamnofuranose (rxn15340; gapfilling)
H2O + L-2,4-diketo-3-deoxyrhamnonate => Pyruvate + H+ + L-Lactate (rxn22386; gapfilling)
NADP + Sorbitol <=> NADPH + H+ + alpha-D-Glucose (rxn34768; gapfilling)
H2O => alpha-D-Mannose (rxn35562; gapfilling)
H2O => beta-D-Mannose (rxn35563; gapfilling)
2 Cytochrome c3+ + D-Mannitol <=> D-Fructose + 2 Cytochrome c2+ (rxn00626; conditional)
  requires: mannitol dehydrogenase (cytochrome) (EC 1.1.2.2)
H2O + D-mannitol, 1-(dihydrogenphosphate) <=> Phosphate + D-Mannitol (rxn01560; conditional)
D-Mannitol + Protein N-pros-phosphohistidine <=> Protein histidine + D-mannitol, 1-(dihydrogenphosphate) (rxn06224; conditional)
H2O + D-Fructose 2,6-bisphosphate <=> Phosphate + beta-D-Fructose 6-phosphate (rxn15361; gapfilling)